A compound

Classification
  Natural toxins > Phytotoxins > Others > Proteins

Name of this compound: Ricin
KEGG compound C01362

Cross-references
  CAS: 9009-86-3
  PubChem: 4564
  ChEBI: 8852
